References for The Transmembrane Inner Ear (TMIE) Family (TC 8.A.116)
============================================================

Fettiplace, R. (2016). Is TMC1 the Hair Cell Mechanotransducer Channel? Biophys. J. 111: 3-9.
Pacentine, I.V. and T. Nicolson. (2019). Subunits of the mechano-electrical transduction channel, Tmc1/2b, require Tmie to localize in zebrafish sensory hair cells. PLoS Genet 15: e1007635.
Park, S., J.H. Lee, H.J. Cho, K.Y. Lee, M.O. Kim, B.W. Yun, and Z. Ryoo. (2013). tmie Is required for gentamicin uptake by the hair cells of mice. Comp Med 63: 136-142.
Qiu, X. and U. Müller. (2018). Mechanically Gated Ion Channels in Mammalian Hair Cells. Front Cell Neurosci 12: 100.
Wu, Z., N. Grillet, B. Zhao, C. Cunningham, S. Harkins-Perry, B. Coste, S. Ranade, N. Zebarjadi, M. Beurg, R. Fettiplace, A. Patapoutian, and U. Mueller. (2017). Mechanosensory hair cells express two molecularly distinct mechanotransduction channels. Nat Neurosci 20: 24-33.
Zhao, B., Z. Wu, N. Grillet, L. Yan, W. Xiong, S. Harkins-Perry, and U. Müller. (2014). TMIE is an essential component of the mechanotransduction machinery of cochlear hair cells. Neuron. 84: 954-967.